tumor necrosis factor
Organism: Homo sapiens
Source: HGNC, functional category of intercellular communication
Parent category: receptor

Members (27):
1. CD27, CD40, EDA2R, EDAR, FAS, LTBR, NGFR, RELT, TNFRSF10A, TNFRSF10B, TNFRSF10C, TNFRSF10D, TNFRSF11A, TNFRSF12A, TNFRSF13B, TNFRSF13C, TNFRSF14, TNFRSF17, TNFRSF18, TNFRSF19, TNFRSF1A, TNFRSF1B, TNFRSF21, TNFRSF25, TNFRSF4, TNFRSF8, TNFRSF9